ZNF654: innate immunity interactions
Curated in InnateDB. Organism: Homo sapiens.

- ZNF654 interacts with POLR2F (transcriptional regulation; ZNF654 dna). chromatin immunoprecipitation assay, lymphocyte, Burkitt lymphoma cell line, PMID 23994473